Pathway figure: Absence of a secondary glucocorticoid response in C57BL/6J mice treated with topical dexamethasone.
Paper: Absence of a secondary glucocorticoid response in C57BL/6J mice treated with topical dexamethasone. Jennifer A. Faralli, et al. PLoS One. 2018;13(3):e0192665. PMC5834162, Fig 3

Caption: A primary glucocorticoid response pathway (shown in green) occurs when exposure to glucocorticoids such as DEX causes activation of the glucocorticoid receptor (GR) in the cytoplasm. The GR/DEX complex then translocates to the nucleus and within minutes activates gene transcription of genes that contain glucocorticoid response elements. FKBP5 is an example of a primary glucocorticoid response gene. During a secondary glucocorticoid response (shown in blue), the GR/DEX complex induces transcription followed by translation of some soluble factor (?) that in turn is needed to activate transcription of a second gene. This process often takes hours to days to occur and can be inhibited by cycloheximide (CHX). This model shows the activation of the secondary glucocorticoid response genes myocilin (MYOC) and β3 integrin by the transcription factor NFATc1 [, ]. It is unknown how the soluble factor induced by the GR/DEX complex activates the transcription factor NFATc1. It could act directly, through the phosphatase calcineurin which in turn activates NFATc1 or it could be part of the complex responsible for the nuclear translocation of NFATc1. Alternatively, it could interact with NFATc1 to co-regulate transcription of secondary glucocorticoid response genes.
